Pathway figure: Bidirectional relationship between HMGB1 and regulated cell death
Paper: The redox-sensitive protein HMGB1: intracellular and extracellular roles. Man Sup Kwak, et al. Exp Mol Med. 2026 Feb;58(2). PMC12992810, F5
Text mining of the figure suggests these Homo sapiens genes: HMGB1, TLR4, PARP1, RIPK3, RIPK1, ATG5, CXCR4

Caption: a, Multiple forms of regulated cell death trigger passive release of HMGB1 into the extracellular space. Each cell death involves distinct upstream signals such as PARP1 activation, caspase cleavage, autophagy induction or inflammasome activation. The redox state of released HMGB1 varies according to the type of cell death and oxidative context. b, Released HMGB1 modulates various cell death pathways in an autocrine or paracrine manner. HMGB1 amplifies necroptosis via TLR4/TRIF-mediated signaling pathway, and HMGB1–lipid complex engages RIPK3 phosphorylation to promote necroptosis. HMGB1 activates ferroptosis through hepcidin upregulation via TLR4–CXCR4 signaling. Ox-HMGB1 facilitates apoptosis through caspase-3/9 activation, while Re-HMGB1 promotes Beclin-1-dependent autophagy via RAGE. HMGB1 drives pyroptosis through RAGE-mediated endocytosis and caspase-1 activation. In lytic death, both Re- and Ds-HMGB1 activate C1q and complement-mediated MAC deposition. HMGB1AC, HMGB1 acetylation
